Reaction: S-adenosyl-L-homocysteine (MNXM1102167) + H(+) (MNXM1) + creatine (MNXM728947) = S-adenosyl-L-methionine (MNXM1363767) + guanidinoacetate (MNXM730869)
Mass and charge balanced.
Compounds:
- S-adenosyl-L-homocysteine (MNXM1102167; chebi:57856), C14H20N6O5S, charge 0, SMILES NC1=NC=NC2=C1N=CN2[C@@H]1O[C@H](CSCC[C@H]([NH3+])C(=O)[O-])[C@@H](O)[C@H]1O
- H(+) (MNXM1; mnx:PROTON), H, charge 1, SMILES [H+]
- creatine (MNXM728947; chebi:57947), C4H9N3O2, charge 0, SMILES CN(CC(=O)[O-])C(N)=[NH2+]
- S-adenosyl-L-methionine (MNXM1363767; chebi:59789), C15H23N6O5S, charge 1, SMILES C[S+](CC[C@H]([NH3+])C(=O)[O-])C[C@H]1O[C@@H](N2C=NC3=C2N=CN=C3N)[C@H](O)[C@@H]1O
- guanidinoacetate (MNXM730869; chebi:57742), C3H7N3O2, charge 0, SMILES NC(=[NH2+])NCC(=O)[O-]

The same reaction in each source database:
- BiGG: S-Adenosyl-L-homocysteine + H+ + Creatine cytosol = S-Adenosyl-L-methionine + Guanidinoacetate
- KEGG: S-Adenosyl-L-methionine + Guanidinoacetate <=> S-Adenosyl-L-homocysteine + Creatine
- MetaCyc: S-adenosyl-L-methionine + guanidinoacetate => H+ + S-adenosyl-L-homocysteine + creatine
- Rhea: guanidinoacetate + S-adenosyl-L-methionine = creatine + S-adenosyl-L-homocysteine + H(+)
- ModelSEED: S-Adenosyl-L-methionine + Glycocyamine = S-Adenosyl-homocysteine + H+ + Creatine
- VMH: S-Adenosyl-L-methionine + guanidinoacetic acid => h + S-Adenosyl-L-homocysteine + creatine

Names: Guanidinoacetate N-methyltransferase (c); S-adenosyl-L-methionine:guanidinoacetate N-methyltransferase; S-Adenosyl-L-methionine:guanidinoacetate N-methyltransferase; GA methylpherase; R01883; S-adenosyl-L-methionine:N-guanidinoacetate methyltransferase; guanidinoacetate N-methyltransferase; guanidinoacetate methyltransferase; guanidinoacetate transmethylase; guanidoacetate methyltransferase; methionine-guanidinoacetic transmethylase
EC numbers: 2.1.1.2 (guanidinoacetate N-methyltransferase)
Source identifiers: BiGG GACMTRc, KEGG R01883, MetaCyc GUANIDINOACETATE-N-METHYLTRANSFERASE-RXN, Rhea 10656, ModelSEED rxn01373, VMH GACMTRc
MetaNetX MNXR198630
